L-glutaminyl-[protein] + (R)-noradrenaline = 5-(R)-noradrenalinyl-L-glutamyl-[protein] + NH4(+)
Rhea reaction RHEA:66560

Participants:
- L-glutaminyl-[protein]: GENERIC:10207; reactive part L-glutamine residue (CHEBI:30011)
- (R)-noradrenaline [(R)-noradrenaline(1+)]: CHEBI:72587; formula C8H12NO3, charge 1; SMILES [NH3+]C[C@H](O)c1ccc(O)c(O)c1
- 5-(R)-noradrenalinyl-L-glutamyl-[protein]: GENERIC:17054; reactive part 5-glutamyl noradrenaline residue (CHEBI:167178)
- NH4(+) [ammonium]: CHEBI:28938; formula H4N, charge 1; SMILES [NH4+]
Reaction SMILES (left to right): *N[C@@H](CCC(N)=O)C(*)=O.[NH3+]C[C@H](O)C1=CC(O)=C(O)C=C1>>*N[C@@H](CCC(=O)NC[C@H](O)C1=CC(O)=C(O)C=C1)C(*)=O.[H][N+]([H])([H])[H]
Status: approved, chemically balanced.
Gene Ontology function: GO:0120298 peptide noradrenalinyltransferase activity

Enzymes curated in Swiss-Prot (7 proteins, 7 organisms):
- Cavia cutleri (Guinea pig): TGM2, Protein-glutamine gamma-glutamyltransferase 2 (P08587; physiological direction left-to-right; experimental; PMID:22858378)
- Bos taurus (Bovine): TGM2, Protein-glutamine gamma-glutamyltransferase 2 (P51176; physiological direction left-to-right; by similarity)
- Gallus gallus (Chicken): TGM2, Protein-glutamine gamma-glutamyltransferase 2 (Q01841; physiological direction left-to-right; by similarity)
- Homo sapiens (Human): TGM2, Protein-glutamine gamma-glutamyltransferase 2 (P21980; physiological direction left-to-right; by similarity)
- Mus musculus (Mouse): Tgm2, Protein-glutamine gamma-glutamyltransferase 2 (P21981; physiological direction left-to-right; by similarity)
- Pagrus major (Red seabream) (Chrysophrys major): tgm2, Protein-glutamine gamma-glutamyltransferase 2 (P52181; physiological direction left-to-right; by similarity)
- Rattus norvegicus (Rat): Tgm2, Protein-glutamine gamma-glutamyltransferase 2 (Q9WVJ6; physiological direction left-to-right; by similarity)

Literature: PMID:23797785, PMID:22858378
